galt (ZFIN:ZDB-GENE-070112-172)
GO-CAM causal activity model. Organism: Danio rerio.

Annotated activities:
- galt has UDP-glucose:hexose-1-phosphate uridylyltransferase activity [PMID 28913702]
- galt acts causally upstream of or within beta-D-galactose catabolic process via UDP-galactose, Leloir pathway [PMID 28913702]